Pcyox1, prenylcysteine oxidase 1 (Mus musculus)
===============================================

Lipid-related gene in the LIPID MAPS Proteome Database (LMP006257). Gene ID 66881. UniProt Q3UYP2.

Synonyms: 1200015P13Rik; AI115532; AI448340; PCL1; Pcly
Map Location: 6 D1 6
GO function: prenylcysteine oxidase activity (IMP)
GO process: prenylcysteine catabolic process (IMP)
Domains: Prenylcysteine lyase; Prenylcysteine oxidase